Relations of Homo sapiens MIR3118-2 in Comparative Toxicogenomics Database, through Pathway Commons

MIR3118-2 is affected by chromium(6+) [PMID 35101437].